Reaction: D-glutamate (MNXM331) [side 1] = D-glutamate (MNXM331) [side 2]
Mass and charge balanced. Transport between compartments.
Compounds:
- D-glutamate (MNXM331; chebi:29986), C5H8NO4, charge -1, SMILES [NH3+][C@H](CCC(=O)[O-])C(=O)[O-]

The same reaction in each source database:
- BiGG: D-Glutamate [model boundary] = D-Glutamate [extracellular]
- VMH: D-Glutamate [extracellular] => D-Glutamate [periplasm]

Names: D Glutamate exchange

Source identifiers: BiGG EX_glu__D_e, VMH GLU_Dtex
MetaNetX MNXR142981
